Organism: Homo sapiens

Complexes listed under this subunit:
- NASP, [this subunit] [PDB; PDB:7v1l]
- [this subunit], KMT2E [PDB; PDB:4l58]
- [this subunit], ZMYND8 [PDB; PDB:7cwh]
- [this subunit], ZCWPW2 x3 [PDB; PDB:4o62]
- [this subunit] x2, KDM1B x4 [PDB; PDB:4gu0]
- [this subunit] x2, MORC3 x2 [PDB; PDB:4qq4]
- MLLT3 x2, [this subunit] x2 [PDB; PDB:4tmp]
- [this subunit] x3, UHRF1 x4 [PDB; PDB:4gy5, PDB:3ask]
- [this subunit] x2, CARM1 x4 [PDB; PDB:5dx0, PDB:5dwq]
- [this subunit], GLYR1, KDM1B [PDB; PDB:4gus, PDB:4gur]
- [this subunit] x2, DNMT3L x2, DNMT3A x2 [PDB; PDB:4u7t]
- [this subunit] x2, NSD3 x2 [PDB; PDB:4gng, PDB:4gnf, PDB:4gne]
- [this subunit], SETD2 [PDB; PDB:6j9j, PDB:5jlb, PDB:8rzu, PDB:5jjy]
- ATRX x2, [this subunit] x2 [PDB; PDB:4w5a, PDB:3ql9, PDB:3qlc, PDB:3qla]
- HT_DM_Cluster29: PEX14, ABHD16A, CETN2, YAP1, PEX5, RPS15A, BASP1, [this subunit] x2, PEX5L, WWTR1, ABHD16B [Compleat; PMID 22036573]

Subunit: H3-3A